Reaction class: C1a-C1b:*-O1a:C2c-C2y; C1a-C1x:*-N1y:C2c-C2y; C1b-C1y:*-C1y:C2b+C8y-C2x+C8y; C1c-C1y:C6a+*-*+C1y:C1b+N1a-C1x+N1y; N1a-N1y:*+*-C1a+C1x:C1c-C1y
KEGG reaction class RC01985 (atom-type changes at the reaction centre, the different atoms and the matched atoms)

Substrate-product pairs
- Dimethylallyltryptophan / Elymoclavine

Reactions
- Dimethylallyltryptophan <=> Elymoclavine (R05088)
